The Synthetic alpha-Helical Nanopore Reactor (SHNR) Family (TC 2.D.2)

Transporter Classification Database family. Class 2: Electrochemical Potential-driven Transporters; subclass 2.D: .

The Synthetic alpha-Helical Nanopore Reactor (SHNR) Family The use of nanopores for the single-molecule sensing of folded proteins and biomacromolecules has become useful. Das et al. 2023 introduced a simplified synthetic alpha-helical transmembrane pore, pPorA, as a nanoreactor and sensor that exhibits functional versatility comparable to that of engineered protein and DNA nanopores. The pore, built from the assembly of synthetic 40-amino-acid-long peptides, is designed to contain cysteine residues within the lumen and at the pore terminus for site-specific chemical modification probed using single-channel electrical recordings. The reaction of the pore with differently charged activated thiol reagents was studied, wherein positively charged reagents electrophoretically driven into the pore resulted in pore blocking in discrete steps upon covalent bond formation. The asymmetric blockage patterns resulting from cis and trans-side addition of reagents revealed the pore orientation in the lipid membrane. Furthermore, activated PEG thiols covalently blocked the pores over a longer duration in a charge-independent manner, establishing the large diameter and orientation of the formed pores. While the covalent binding of thiol reagents caused a drop in the pore conductance, cationic cyclic octasaccharides produced time-resolved translocation events, confirming the structural flexibility and tunability of the pores. The ability of the pore to accommodate large analytes and the considerable current amplitude variation following bond formation events are promising for developing platforms to resolve multistep chemical reactions at the single-molecule level for applications in synthetic nanobiotechnology (Das et al. 2023).